Solute carrier organic anion transporter family member 2B1 (gene SLCO2B1, UniProt O94956, HMDBP02021, locus 11q13); also called OATP-B, OATP-RP2, OATPRP2, Organic anion transporter B, Organic anion transporter polypeptide-related protein 2, Solute carrier family 21 member 9

Organism: Homo sapiens
Type: transporter
Location: Membrane; Multi-pass membrane protein
General function: Involved in transporter activity
Specific function: Mediates the Na(+)-independent transport of organic anions such as taurocholate, the prostaglandins PGD2, PGE1, PGE2, leukotriene C4, thromboxane B2 and iloprost
Domains: OATP (PF03137)

Associated metabolites
Thromboxane B2; Montelukast (PMID 19151602); Nicotinic acid (PMID 12724351); Latanoprost (PMID 20019365); Estradiol (PMID 11683238); Salicylic acid (PMID 15640378); Glyburide (PMID 15640378); Rifampin (PMID 12085361); Penicillin G (PMID 10873595); Iloprost (PMID 10973807); Tolbutamide (PMID 15640378); Acetic acid (PMID 12724351, 14610227); Oxalic acid (PMID 12724351); Citric acid (PMID 12724351); Taurocholic acid (PMID 14610227, 15640378, 10973807)

Gene Ontology
Component: cell part; membrane
Function: transporter activity
Process: establishment of localization; transport

References
PMID 15489334, PMID 17974005, PMID 16959974, PMID 16554811, PMID 10048485